Curated chemical-gene interactions, Comparative Toxicogenomics Database
Organism: Mus musculus

Effects on cell and tissue processes:
- [Dextran Sulfate affects cysteine metabolic process] which results in decreased abundance of the compound, in Testis (PMID 35093514)

Compound: bucillamine (MeSH C026535)
